Curated chemical-gene interactions, Comparative Toxicogenomics Database
Organism: Mus musculus

Effects on cell and tissue processes:
- the compound affects cellular metabolic process, in Neurons, Cell Line, Tumor (PMID 39608576)

Compound: sodium thiocyanate (MeSH C024553)
